5HT2 type receptor mediated signaling pathway
Source: PANTHER, through Pathway Commons. Organism: Homo sapiens.
Genes (43): GNA11, GNA14, GNAQ, GNB1, GNB2, GNB3, GNB4, GNB5, GNG10, GNG11, GNG12, GNG2, GNG3, GNG4, GNG5, GNG7, GNG8, GNGT2, HTR2A, HTR2B, HTR2C, PLCB1, PLCB2, PLCB3, PLCB4, PLCD1, PLCD4, PLCE1, PLCG1, PLCG2, PLCL1, PLCZ1, PRKCA, PRKCB, PRKCD, PRKCE, PRKCG, PRKCH, PRKCI, PRKCQ, PRKCZ, SLC18A1, SLC18A2
Small molecules (5): 1-phosphatidyl-1D-myo-inositol 4,5-bisphosphate; 1D-myo-inositol 1,4,5-trisphosphate; GTP(4-); diglyceride; serotonin
The pairs below are inferred automatically from reactions and complexes. Any citations are for those, not for the pair itself.

Binary relations derived from the pathway's reactions:
- diglyceride affects PRKCA, PRKCB, PRKCG, PRKCH, PRKCI, PRKCZ [PMID 13678960]; PRKCD [PMID 11399424, 11749377, 13678960, 16216232, 16678913]; PRKCE [PMID 11749377, 13678960, 16678913]; PRKCQ [PMID 13678960, 15221855, 15343367].
- serotonin affects GNA11, GNA14, GNAQ, GNB1, GNB2, GNB3, GNB4, GNB5, GNG10, GNG11, GNG12, GNG2, GNG3, GNG4, GNG5, GNG7, GNG8, GNGT2, HTR2A, HTR2B, HTR2C.
- GTP(4-) affects PLCB1, PLCB2, PLCB3, PLCB4, PLCD1, PLCD4, PLCE1, PLCG1, PLCG2, PLCL1, PLCZ1.
- Each of GNA11, GNA14, GNAQ changes the state of PLCB1, PLCB3 [PMID 1328213, 8316840, 9115251, 12039967]; PLCB2 [PMID 1328213, 8316840, 9115251, 10766244, 10779527, 12039967 and 2 more]; PLCB4, PLCD1, PLCD4, PLCE1, PLCG2, PLCL1, PLCZ1; PLCG1 [PMID 7513258, 9299537, 9681449, 10734310, 12761884].
- GNB1 changes the state of PLCB1 [PMID 1328213, 8316840, 12039967, 17675482]; PLCB2 [PMID 1328213, 8316840, 10766244, 10779527, 12039967, 12716374 and 2 more]; PLCB3 [PMID 1328213, 8316840, 10669417, 12039967, 17675482]; PLCB4, PLCD1, PLCD4, PLCE1, PLCL1, PLCZ1; PLCG1 [PMID 1374684, 1381348, 1656221, 2466336, 2833705, 7517665 and 143 more]; PLCG2 [PMID 1374684, 1381348, 2466336, 2833705, 7517665, 7543144 and 135 more].
- Each of GNB2, GNB3, GNB4, GNG10, GNG11, GNG12, GNG3, GNG4, GNG5, GNG7, GNG8, GNGT2 changes the state of PLCB1, PLCB2, PLCB3, PLCB4, PLCD1, PLCD4, PLCE1, PLCL1, PLCZ1; PLCG1 [PMID 1374684, 1381348, 1656221, 2466336, 2833705, 7517665 and 143 more]; PLCG2 [PMID 1374684, 1381348, 2466336, 2833705, 7517665, 7543144 and 135 more].
- GNB5 changes the state of PLCB1, PLCB3, PLCB4, PLCD1, PLCD4, PLCE1, PLCL1, PLCZ1; PLCB2 [PMID 10212262]; PLCG1 [PMID 1374684, 1381348, 1656221, 2466336, 2833705, 7517665 and 143 more]; PLCG2 [PMID 1374684, 1381348, 2466336, 2833705, 7517665, 7543144 and 135 more].
- GNG2 changes the state of PLCB1 [PMID 1328213, 8316840, 12039967, 17675482]; PLCB2 [PMID 1328213, 8316840, 10212262, 10766244, 10779527, 12039967 and 3 more]; PLCB3 [PMID 1328213, 8316840, 10669417, 12039967, 17675482]; PLCB4, PLCD1, PLCD4, PLCE1, PLCL1, PLCZ1; PLCG1 [PMID 1374684, 1381348, 1656221, 2466336, 2833705, 7517665 and 143 more]; PLCG2 [PMID 1374684, 1381348, 2466336, 2833705, 7517665, 7543144 and 135 more].
- Each of PLCB1, PLCB2, PLCB3 changes the state of PRKCA [PMID 1319997, 1333955, 1374290, 1376928, 1599430, 1644792 and 68 more]; PRKCB [PMID 1319997, 1333955, 1374290, 1376928, 1599430, 1644792 and 60 more]; PRKCD [PMID 1319997, 1333955, 1374290, 1376928, 1599430, 1644792 and 69 more]; PRKCE [PMID 1319997, 1333955, 1374290, 1376928, 1599430, 1644792 and 60 more]; PRKCG [PMID 1319997, 1333955, 1374290, 1376928, 1599430, 1644792 and 51 more]; PRKCH [PMID 1319997, 1333955, 1374290, 1376928, 1599430, 1644792 and 48 more]; PRKCI; PRKCQ [PMID 1319997, 1333955, 1374290, 1376928, 1599430, 1644792 and 62 more]; PRKCZ [PMID 7612269, 8034732, 11048639, 11118617, 11395409, 16861033].
- PLCB4 changes the state of PRKCA [PMID 1333955, 1644792, 2550068, 2841328, 7612269, 7890667 and 26 more]; PRKCB [PMID 1333955, 1644792, 2550068, 2841328, 7612269, 7890667 and 24 more]; PRKCD [PMID 1333955, 1644792, 2550068, 2841328, 7499357, 7612269 and 29 more]; PRKCE [PMID 1333955, 1644792, 2550068, 2841328, 7612269, 7890667 and 20 more]; PRKCG [PMID 1333955, 1644792, 2550068, 2841328, 7890667, 8407970 and 15 more]; PRKCH [PMID 1333955, 1644792, 2550068, 2841328, 7890667, 8407970 and 14 more]; PRKCI; PRKCQ [PMID 1333955, 1644792, 2550068, 2841328, 7612269, 7890667 and 22 more]; PRKCZ [PMID 7612269, 8034732, 11048639, 11118617, 11395409, 16861033].
- Each of PLCD1, PLCE1, PLCZ1 changes the state of PRKCA [PMID 1333955, 1644792, 2550068, 2841328, 7890667, 8407970 and 21 more]; PRKCB [PMID 1333955, 1644792, 2550068, 2841328, 7890667, 8387275 and 19 more]; PRKCD, PRKCE, PRKCH, PRKCQ [PMID 1333955, 1644792, 2550068, 2841328, 7890667, 8407970 and 14 more]; PRKCG [PMID 1333955, 1644792, 2550068, 2841328, 7890667, 8407970 and 15 more]; PRKCI, PRKCZ.
- Each of PLCD4, PLCL1 changes the state of PRKCA, PRKCB, PRKCD, PRKCE, PRKCG, PRKCH, PRKCI, PRKCQ, PRKCZ.
- PLCG1 changes the state of PRKCA [PMID 1319997, 1333955, 1644792, 1708307, 2550068, 2558572 and 62 more]; PRKCB [PMID 1319997, 1333955, 1644792, 1708307, 2550068, 2558572 and 54 more]; PRKCD [PMID 1319997, 1333955, 1644792, 1708307, 2550068, 2558572 and 63 more]; PRKCE [PMID 1319997, 1333955, 1644792, 1708307, 2550068, 2558572 and 54 more]; PRKCG [PMID 1319997, 1333955, 1644792, 1708307, 2550068, 2558572 and 45 more]; PRKCH [PMID 1319997, 1333955, 1644792, 1708307, 2550068, 2558572 and 42 more]; PRKCI; PRKCQ [PMID 1319997, 1333955, 1644792, 1708307, 2550068, 2558572 and 56 more]; PRKCZ [PMID 7612269, 8034732, 11048639, 11118617, 11395409, 16861033].
- PLCG2 changes the state of PRKCA [PMID 1319997, 1333955, 1334462, 1374290, 1376928, 1599430 and 71 more]; PRKCB [PMID 1319997, 1333955, 1334462, 1374290, 1376928, 1599430 and 63 more]; PRKCD [PMID 1319997, 1333955, 1334462, 1374290, 1376928, 1599430 and 72 more]; PRKCE [PMID 1319997, 1333955, 1334462, 1374290, 1376928, 1599430 and 63 more]; PRKCG [PMID 1319997, 1333955, 1374290, 1376928, 1599430, 1644792 and 51 more]; PRKCH [PMID 1319997, 1333955, 1374290, 1376928, 1599430, 1644792 and 48 more]; PRKCI; PRKCQ [PMID 1319997, 1333955, 1334462, 1374290, 1376928, 1599430 and 65 more]; PRKCZ [PMID 1334462, 2196173, 7612269, 8034732, 11048639, 11118617 and 3 more].
- 1-phosphatidyl-1D-myo-inositol 4,5-bisphosphate is consumed under control of PLCB1 [PMID 11672421, 11752597, 15219998, 15343367, 17376402]; PLCB2 [PMID 1644792, 11672421, 11752597, 15219998, 15343367, 17376402]; PLCB3, PLCB4 [PMID 1644792, 2167438, 7607669, 7612006, 7633416, 7789993 and 21 more]; PLCD1 [PMID 1644792, 2167438, 7607669, 7612006, 7633416, 7789993 and 17 more]; PLCD4, PLCE1, PLCL1, PLCZ1 [PMID 1644792, 2167438, 7607669, 7612006, 7633416, 7789993 and 16 more]; PLCG1 [PMID 1644792, 2167438, 7486687, 7607669, 7612006, 7633416 and 27 more]; PLCG2 [PMID 1644792, 2167438, 7607669, 7612006, 7633416, 7789993 and 26 more].
- 1-phosphatidyl-1D-myo-inositol 4,5-bisphosphate is used to produce 1D-myo-inositol 1,4,5-trisphosphate [PMID 7486687, 10579907, 11399424, 11672421, 11752597, 13678960 and 5 more]; diglyceride [PMID 1644792, 2167438, 7486687, 7607669, 7612006, 7633416 and 28 more].
- Each of PLCB1, PLCB2 controls production of 1D-myo-inositol 1,4,5-trisphosphate [PMID 1319997, 1328213, 1708307, 2558572, 3144974, 7683662 and 35 more]; diglyceride [PMID 7612269, 8034732, 11048639, 11118617, 11395409, 11672421 and 4 more].
- PLCB3 controls production of 1D-myo-inositol 1,4,5-trisphosphate [PMID 1319997, 1328213, 1708307, 2558572, 3144974, 7683662 and 35 more]; diglyceride [PMID 1644792, 2167438, 7607669, 7612006, 7612269, 7633416 and 25 more].
- PLCB4 controls production of 1D-myo-inositol 1,4,5-trisphosphate [PMID 11672421, 11752597, 15219998, 15343367, 17376402]; diglyceride [PMID 1644792, 2167438, 7607669, 7612006, 7612269, 7633416 and 25 more].
- Each of PLCD1, PLCD4, PLCE1, PLCL1, PLCZ1 controls production of 1D-myo-inositol 1,4,5-trisphosphate; diglyceride [PMID 1644792, 2167438, 7607669, 7612006, 7633416, 7789993 and 16 more].
- PLCG1 controls production of 1D-myo-inositol 1,4,5-trisphosphate [PMID 1319997, 1708307, 2558572, 3144974, 7486687, 8050374 and 34 more]; diglyceride [PMID 1644792, 2167438, 7486687, 7607669, 7612006, 7612269 and 31 more].
- PLCG2 controls production of 1D-myo-inositol 1,4,5-trisphosphate [PMID 1319997, 1708307, 2558572, 3144974, 8125934, 8316840 and 28 more]; diglyceride [PMID 1334462, 1644792, 2167438, 2196173, 7607669, 7612006 and 31 more].
- Each of SLC18A1, SLC18A2 controls transport of the chemical serotonin.
- Found in complexes with one another: GNA11, HTR2A.
- Found in complexes with one another: GNA14, HTR2A.
- Found in complexes with one another: GNAQ, HTR2A.
- Found in complexes with one another: GNB1, HTR2A.
- Found in complexes with one another: GNB2, HTR2A.
- Found in complexes with one another: GNB3, HTR2A.
- Found in complexes with one another: GNB4, HTR2A.
- Found in complexes with one another: GNB5, HTR2A.
- Found in complexes with one another: GNG10, HTR2A.
- Found in complexes with one another: GNG11, HTR2A.
- Found in complexes with one another: GNG12, HTR2A.
- Found in complexes with one another: GNG2, HTR2A.
- Found in complexes with one another: GNG3, HTR2A.
- Found in complexes with one another: GNG4, HTR2A.
- Found in complexes with one another: GNG5, HTR2A.
- Found in complexes with one another: GNG7, HTR2A.
- Found in complexes with one another: GNG8, HTR2A.
- Found in complexes with one another: GNGT2, HTR2A.
- Found in complexes with one another: GNA11, HTR2B.
- Found in complexes with one another: GNA14, HTR2B.
- Found in complexes with one another: GNAQ, HTR2B.
- Found in complexes with one another: GNB1, HTR2B.
- Found in complexes with one another: GNB2, HTR2B.
- Found in complexes with one another: GNB3, HTR2B.
- Found in complexes with one another: GNB4, HTR2B.
- Found in complexes with one another: GNB5, HTR2B.
- Found in complexes with one another: GNG10, HTR2B.
- Found in complexes with one another: GNG11, HTR2B.
- Found in complexes with one another: GNG12, HTR2B.
- Found in complexes with one another: GNG2, HTR2B.
- Found in complexes with one another: GNG3, HTR2B.
- Found in complexes with one another: GNG4, HTR2B.
- Found in complexes with one another: GNG5, HTR2B.
- Found in complexes with one another: GNG7, HTR2B.
- Found in complexes with one another: GNG8, HTR2B.
- Found in complexes with one another: GNGT2, HTR2B.
- Found in complexes with one another: GNA11, HTR2C.
- Found in complexes with one another: GNA14, HTR2C.
- Found in complexes with one another: GNAQ, HTR2C.
- Found in complexes with one another: GNB1, HTR2C.
- Found in complexes with one another: GNB2, HTR2C.
- Found in complexes with one another: GNB3, HTR2C.
- Found in complexes with one another: GNB4, HTR2C.
- Found in complexes with one another: GNB5, HTR2C.
- Found in complexes with one another: GNG10, HTR2C.
- Found in complexes with one another: GNG11, HTR2C.
- Found in complexes with one another: GNG12, HTR2C.
- Found in complexes with one another: GNG2, HTR2C.
- Found in complexes with one another: GNG3, HTR2C.
- Found in complexes with one another: GNG4, HTR2C.
- Found in complexes with one another: GNG5, HTR2C.
- Found in complexes with one another: GNG7, HTR2C.
- Found in complexes with one another: GNG8, HTR2C.
- Found in complexes with one another: GNGT2, HTR2C.